# ZFP36L1 (ZFP36 like 1 zinc finger CCCH-type)

Organism: Homo sapiens
Source: OmniPath curated transcription factor targets

Targets, with the resources that list them (1):
- VEGFA (vascular endothelial growth factor A): TRRUST; PMID 19801654
